Category: Pharmaceutical
Organism: Homo sapiens
Source: UniProt keyword, keyword

Members (50):
AAK1, ADIPOQ, ANXA1, BMP2, BMP7, CAMP, CGB8, CSF2, CSF3, CTLA4, CXCL2, DNASE1, EPO, F2, F7, F8, F9, FOXO4, FSHB, GBA1, GCG, GH1, GHRH, GLA, GNRH1, IFNA2, IFNB1, IFNG, IL11, IL1RN, IL2, INS, LIF, MLDHR, MS4A1, NCS1, NPPB, NPPC, OXT, PDGFB, PLA2G6, PLAT, PLAU, PPY, SIVA1, SOCS3, SST, TMPO, TNFRSF1B, TSHB